Caption: Activation Mode of ERα Signaling Pathway
Paper: Targeting estrogen receptor alpha in breast cancer for novel therapies resistance mechanisms and future directions. Bing-Xuan Wu, et al. Discov Oncol. 2026 Dec;17(NA). PMC12864607, F2
Pathway figure: Targeting estrogen receptor alpha in breast cancer for novel therapies resistance mechanisms and future directions
